Regulator: PKP1 (plakophilin 1)
Species: Homo sapiens
Database: CollecTRI2
Regulator class: other regulator or complex
Content: signed links from curated resources and from text mining of abstracts (ExTRI2); counts in brackets are statements of an increase or a decrease

Activated targets (3):
- DSP (desmoplakin): GOA; PMID 25225333
- PKP2 (plakophilin 2): GOA; PMID 25225333
- PKP3 (plakophilin 3): GOA; PMID 25225333
